Regulation of bone mineralization enabled by fndc1 Drer
Organism: Danio rerio
Type: Gene Ontology causal activity model

Activities:
1. activity of fndc1 [PMID 40306904]
   is causally upstream of or within regulation of bone mineralization [PMID 40306904]

Gene products: fndc1